Hedgehog
Organism: Homo sapiens
Source: NetPath pathway

Members (41):
- AKT1, ARRB2, BOC, CCNB1, CDK1, CDK8, CDON, CREBBP, CTNNB1, DHH, DYRK1A, GAS1, GLI1, GLI2, GLI3, GRK2, HHAT, HHIP, IGF2, IHH, KIF27, KIF7, MED1, MED12, MED23, MED6, NR2E1, PRKACA, PTCH1, PTCH2, RAB23, SAP18, SDC2, SHH, SIN3A, SKI, SMAD1, SMO, STK36, SUFU, YWHAE